A drug

Properties:
- Formula: C13H15Cl2NO
- Exact mass: 271.0531
- Mol weight: 272.17

Efficacy:
- Antidepressant, Monoamine oxidase A (MAO-A) inhibitor

Targets:
- MAOA

Pathways of the targets:
- Glycine, serine and threonine metabolism (hsa00260)
- Arginine and proline metabolism (hsa00330)
- Histidine metabolism (hsa00340)
- Tyrosine metabolism (hsa00350)
- Phenylalanine metabolism (hsa00360)
- Tryptophan metabolism (hsa00380)
- Drug metabolism - cytochrome P450 (hsa00982)
- Serotonergic synapse (hsa04726)
- Dopaminergic synapse (hsa04728)

Class:
- Neuropsychiatric agent
- DG01568  MAO inhibitor
- DG01558  Monoamine oxidase A inhibitor

This drug is Clorgiline (INN).
KEGG drug D03248
Also called: Clorgyline

Classification:
- Drug groups > Neuropsychiatric agent > DG01568  MAO inhibitor > DG01558  Monoamine oxidase A inhibitor
- Target-based classification of drugs > Enzymes > Oxidoreductases (EC1) > Amine oxidases > MAOA

Comment:
- Same as: C11685

Cross-references:
- CAS: 17780-72-2
- PubChem: 17397401
- ChEBI: 3763
- PDB-CCD: MLG[PDBj]
- LigandBox: D03248
- J-GLOBAL: J10.191E
